ModelSEED model template for human. Each reaction is followed by the functional roles that bring it into a model.

ATP + D-Glucose <=> ADP + H+ + D-glucose-6-phosphate (rxn00216; conditional)
  requires: Glucokinase (EC 2.7.1.2) OR Hexokinase (EC 2.7.1.1)
H+ + Glucose-1-phosphate + TTP <=> PPi + dTDPglucose (rxn01675; conditional)
  requires: Glucose-1-phosphate thymidylyltransferase (EC 2.7.7.24)
dTDPglucose => H2O + dTDP-4-oxo-6-deoxy-D-glucose (rxn01997; conditional)
  requires: dTDP-glucose 4,6-dehydratase (EC 4.2.1.46)
dTDP-4-oxo-6-deoxy-D-glucose <=> dTDP-4-oxo-L-rhamnose (rxn02000; conditional)
  requires: dTDP-4-dehydrorhamnose 3,5-epimerase (EC 5.1.3.13)
NADP + dTDP-rhamnose <=> NADPH + H+ + dTDP-4-oxo-L-rhamnose (rxn02003; conditional)
  requires: dTDP-4-dehydrorhamnose reductase (EC 1.1.1.133)
Pyruvate + 1D-1-Guanidino-3-amino-1,3-dideoxy-scyllo-inositol <=> L-Alanine + 1D-1-Guanidino-1-deoxy-3-dehydro-scyllo-inositol (rxn02502; conditional)
dTDP-rhamnose <=> dTDP-L-dihydrostreptose (rxn03805; gapfilling)
Streptidine 6-phosphate + dTDP-L-dihydrostreptose <=> H+ + dTDP + O-1,4-alpha-L-Dihydrostreptosyl-streptidine 6-phosphate (rxn02947; conditional)
O-1,4-alpha-L-Dihydrostreptosyl-streptidine 6-phosphate + NDP-N-methyl-L-glucosamine <=> NDP + Dihydrostreptomycin 6-phosphate (rxn04233; gapfilling)
NADH + H+ + Streptomycin 6-phosphate <=> NAD + Dihydrostreptomycin 6-phosphate (rxn03804; gapfilling)
Glucose-1-phosphate <=> beta-D-Glucose 6-phosphate (rxn12204; gapfilling)
ATP + 1D-1-Guanidino-3-amino-1,3-dideoxy-scyllo-inositol <=> ADP + N1-Amidinostreptamine 6-phosphate (rxn14189; conditional)
L-Arginine + N1-Amidinostreptamine 6-phosphate <=> Ornithine + H+ + Streptidine 6-phosphate (rxn03836; gapfilling)
1-Guanidino-1-deoxy-scyllo-inositol => 2 H+ + 1D-1-Guanidino-1-deoxy-3-dehydro-scyllo-inositol (rxn15817; gapfilling)
ATP + Streptomycin <=> ADP + H+ + Streptomycin 6-phosphate (rxn01593; conditional)
H2O + Streptomycin 6-phosphate <=> Phosphate + Streptomycin (rxn01596; conditional)

Name of this pathway: Streptomycin biosynthesis